Regulated operon: kinA
Species: Bacillus subtilis 168
Database: DBTBS 4.1

Genes
Genes Synonyms Direction Genome position Function COG ID
kinA scoB, + 1470026..1471846 COG0642T

Operon evidence: linearized/supercoiled templates; downstream gene is transcribed in the opposite direction
Reference: Predich M, et al. (1992), Perego M, et al. (1989)

Promoters

Binding factor Regulation Location Absolute position Binding seq.(cis-element) Experimental evidence
SigH Promoter -42:+11 1469927..1469979 TAAGAATAGAAGGAGAATACTCATTTTCTAGCGAATCATACTAGGTAAAAGTC Predich M, et al. (1992): PE, in vitro addition of E-SigH
Antoniewski C, et al. (1990): RG
Spo0A Negative +13:+33 1469981..1470001 ATCTGTATATGTCGAAACACG Fujita M, et al. (1998): GS

Terminator

Terminator sequence Absolute position Position from stop codon Free energy [kcal/mol] Downstream of
AATAAAAACAACGGCTTAAACGCCGTTGTTTATCGTCTGCATT
        >>>>>>>      <<<<<<<
1471850..1471869
4..23
-12.8
kinA
